NagR regulon
Shewanella denitrificans OS217, RegPrecise 3

Biological process: N-acetylglucosamine utilization
Effector: N-acetylglucosamine
Regulator family: LacI
Regulator locus tag: Sden_2709
Regulog: NagR - Shewanellaceae
Regulator type: Transcription factor
Regulation mode: repressor
Size: 11 genes in 7 operons
Method: comparative genomics reconstruction; positions are relative to the first gene's start codon

Regulated operons:
- chiA. Site: AATGACAACGCTGTCATT at -212 (score 6.4). Genes: chiA (Sden_2136): Chitinase (EC 3.2.1.14).
- hex. Site: ATTGACAACGCTGTCAAT at -243 (score 6). Genes: hex (Sden_0553): Beta-hexosaminidase (EC 3.2.1.52).
- omp_nag-trpX. Site: CATGACAGCGTTGTCATT at -76 (score 6.2). Genes: omp_nag (Sden_2708): N-acetylglucosamine-regulated TonB-dependent outer membrane receptor; trpX (Sden_2707): Tryptophan halogenase.
- cbp. Site: TTTGACAGCGCTGTCTTT at -183 (score 5.2). Genes: cbp (Sden_1030): Chitn and N-acetylglucosamine-binding protein A.
- nagR. Site: AATGACAACGCTGTCATG at -301 (score 6.2). Genes: nagR (Sden_2709): Transcriptional regulator of N-acetylglucosamine utilization, LacI family.
- nagP. Site: AATGACAGCGTTGTCTTA at -138 (score 5.6). Genes: nagP (Sden_2702): N-acetylglucosamine transporter, NagP.
- nagK-nagB2-nagA-nagX. Site: AATGACAACGCTGTCATT at -101 (score 6.4). Genes: nagK (Sden_2706): N-acetylglucosamine kinase of eukaryotic type (EC 2.7.1.59); nagB2 (Sden_2705): Glucosamine-6-phosphate deaminase [isomerizing], alternative (EC 3.5.99.6); nagA (Sden_2704): N-acetylglucosamine-6-phosphate deacetylase (EC 3.5.1.25); nagX (Sden_2703): N-acetylglucosamine related transporter, NagX.
